MNXR161158: Phospholipid: diacylglycerol acyltransferase (20:5(5Z,8Z,11Z,14Z,17Z)/20:5(5Z,8Z,11Z,14Z,17Z)/18:2(9Z,12Z))

Reaction: 1,2-Diacyl-sn-glycerol(20:5(5Z,8Z,11Z,14Z,17Z)/20:5(5Z,8Z,11Z,14Z,17Z)) + Phosphatidylethanolamine(18:0/18:2(9Z,12Z)) = Triacylglycerol (20:5(5Z,8Z,11Z,14Z,17Z)/20:5(5Z,8Z,11Z,14Z,17Z)/18:2(9Z,12Z)) + 1-octadecanoyl-sn-glycero-3-phosphoethanolamine
Not balanced or not checked.

The same reaction in each source database:
- BiGG PLDAGAT_EPA_EPA_LNA_PE_12_c (Phospholipid: diacylglycerol acyltransferase (20:5(5Z,8Z,11Z,14Z,17Z)/20:5(5Z,8Z,11Z,14Z,17Z)/18:2(9Z,12Z))): 1-Acyl-sn-glycero-3-phosphoethanolamine (n-C18:0) + Triacylglycerol (20:5(5Z,8Z,11Z,14Z,17Z)/20:5(5Z,8Z,11Z,14Z,17Z)/18:2(9Z,12Z)) = 1,2-Diacyl-sn-glycerol(20:5(5Z,8Z,11Z,14Z,17Z)/20:5(5Z,8Z,11Z,14Z,17Z)) + Phosphatidylethanolamine(18:0/18:2(9Z,12Z))
